xanthine and xanthosine salvage

Organism: Escherichia coli K-12 MG1655
Source: EcoCyc 27.1

Steps:
1. xanthosine + phosphate <=> α-D-ribose-1-phosphate + xanthine (EC 2.4.2.1; XANTHOSINEPHOSPHORY-RXN)
   enzyme: xanthosine phosphorylase, encoded by ppnP (b0391); evidence: experimental, PMID 27941785
   enzyme: xanthosine phosphorylase, encoded by xapA (b2407); inhibited by sulfate, Ni2+, Zn2+, Cu2+; Km xanthosine 72 µM, phosphate 760 µM; evidence: experimental, PMID 3042752, 15808857, 7007809
2. xanthine + 5-phospho-α-D-ribose 1-diphosphate => XMP + diphosphate (EC 2.4.2.22; XANPRIBOSYLTRAN-RXN)
   enzyme: xanthine phosphoribosyltransferase, encoded by gpt (b0238); cofactors: Mg2+; inhibited by thioguanine, GMP, XMP, azaguanine, IMP; Km xanthine 30.5 µM, xanthine 42 µM, 5-phospho-α-D-ribose 1-diphosphate 100 µM, 5-phospho-α-D-ribose 1-diphosphate 95 µM, xanthine 39 µM; kcat xanthine 37.5 /s, xanthine 150.1 /s; evidence: experimental, PMID 820683, 6305942, 3886014, 9100006, 23927482

Genes (3): ppnP, xapA, gpt

Identifier: SALVPURINE2-PWY
Pathway class: Purine Nucleotide Salvage
Linked pathways: xanthosine -> xanthosine:H+ symporter XapB; XMP -> superpathway of purine nucleotides de novo biosynthesis II; IMP -> superpathway of purine nucleotides de novo biosynthesis II
Evidence: experimental
References: PMID 15808857, 3042752, 3886014, 6305942, 9100006, 10913105, 235429, 3132457, 12070315, 692401, 820683

Summary:
General Background

Purine bases consist of a six-membered and a five-membered nitrogen-containing rings fused together. There are four purine bases, namely adenine, guanine, hypoxanthine and xanthine. Purine nucleotides may be synthesized de novo from simpler precursors, or they may be derived from exogenous purine nucleosides and bases by the salvage pathways.

In E. coli, the salvage pathways collect exogenous, preformed bases and nucleosides for nucleotide synthesis, reutilize bases and nucleosides produced endogenously from nucleotide turnover, and make available the pentose moieties of exogenous nucleosides as sources of carbon. When free bases or nucleosides present in the growth medium are salvaged, the contribution from the de novo pathways to nucleotide synthesis is greatly suppressed. 

About This Pathway

Xanthosine is converted to xanthine by xanthosine phosphorylase, one of the two purine nucleoside phosphorylases (PNPs) in E. coli, encoded by the xapA gene [PMID 7559336, 15808857]. This enzyme does not cleave or synthesize adenosine and deoxyadenosine but catalyzes the phosphorolysis of xanthosine, inosine and guanosine with comparable efficiency.

Xanthine is converted to XMP by xanthine-guanine phosphoribosyltransferase, a purine salvage enzyme which converts either xanthine or guanine to XMP or GMP, respectively [PMID 6305942, 3886014].
